Ortholog: benzoate---CoA ligase
KEGG ortholog K23108
Symbol: BZO1
EC: 6.2.1.25

Genes in model organisms:
Arabidopsis thaliana (thale cress): BZO1
